cuprous chloride
Homo sapiens, Comparative Toxicogenomics Database, MeSH C028419

Cuprous chloride results in increased activity of protein:
- NQO1 (PMID 9029048)

Cuprous chloride results in increased expression of mRNA:
- NQO1 (PMID 9029048)

Interactions in context:
- [Chromones analog binds to cuprous chloride] which binds to AKT1 protein (PMID 16789737)
- [Chromones analog binds to cuprous chloride] which results in decreased activity of AKT1 protein (PMID 16789737)
- [Calcium Chloride co-treated with cuprous chloride] binds to and affects the folding of S100A13 protein (PMID 16766622)
- cuprous chloride binds to and affects the folding of S100A13 protein (PMID 16766622)
- cuprous chloride inhibits the reaction [TF protein results in increased uptake of Iron] (PMID 11335103)
